MNXR145845: Oxepin-CoA hydrolase/ 3-oxo-5,6-dehydrosuberyl-CoA semialdehyde dehydrogenase (NADP+)

Reaction: NADP(+) + 2-oxepin-2(3H)-ylideneacetyl-CoA + 2 H2O = 3-oxo-5,6-didehydrosuberyl-CoA + NADPH
Not balanced or not checked.
Compounds:
- NADP(+) (MNXM5; chebi:58349), C21H25N7O17P3, charge -3, SMILES NC(=O)C1=CC=C[N+]([C@@H]2O[C@H](COP(=O)([O-])OP(=O)([O-])OC[C@H]3O[C@@H](N4C=NC5=C4N=CN=C5N)[C@H](OP(=O)([O-])[O-])[C@@H]3O)[C@@H](O)[C@H]2O)=C1
- 2-oxepin-2(3H)-ylideneacetyl-CoA (MNXM733467; biggM:2oxpaccoa)
- H2O (WATER; mnx:WATER), H2O, charge 0, SMILES [H]O[H]
- 3-oxo-5,6-didehydrosuberyl-CoA (MNXM735195; chebi:63255), C29H39N7O20P3S, charge -5, SMILES CC(C)(COP(=O)([O-])OP(=O)([O-])OC[C@H]1O[C@@H](N2C=NC3=C2N=CN=C3N)[C@H](O)[C@@H]1OP(=O)([O-])[O-])[C@@H](O)C(=O)NCCC(=O)NCCSC(=O)CC(=O)CC=CCC(=O)[O-]
- NADPH (MNXM738702; chebi:57783), C21H26N7O17P3, charge -4, SMILES NC(=O)C1=CN([C@@H]2O[C@H](COP(=O)([O-])OP(=O)([O-])OC[C@H]3O[C@@H](N4C=NC5=C4N=CN=C5N)[C@H](OP(=O)([O-])[O-])[C@@H]3O)[C@@H](O)[C@H]2O)C=CC1

The same reaction in each source database:
- BiGG OXCOAHDH (Oxepin-CoA hydrolase/ 3-oxo-5,6-dehydrosuberyl-CoA semialdehyde dehydrogenase (NADP+)): 3-oxo-5,6-dehydrosuberyl-CoA + 2 H+ + Nicotinamide adenine dinucleotide phosphate - reduced = 2-oxepin-2(3H)-ylideneacetyl-CoA + 2 H2O H2O + Nicotinamide adenine dinucleotide phosphate
